RSC1 regulon
Saccharomyces cerevisiae S288c, YEASTRACT+

Systematic name: YGR056W
Product: RSC subunit protein RSC1
Targets: 691 genes: 0 with DNA binding evidence, 691 with expression evidence, 0 with both
Sign: positive means that the factor raises the gene's expression

Microarray analysis - WT vs TF Deletion (indirect evidence; Reimand 2010, PMID 20385592). Strain BY4741; S288C; R1158. Condition: Standard YPD conditions Dataset ewxtracted from The Longhorn Array Database (LAD). Transcription factor gene deletion. Genes negatively regulated (267):
YAL065C, YBR090C, PHO5, EXO84, CMD1, TPS1, IRA1, EHT1, YPC1, OM14, RIB5, YBR287W, FYV5, AGP1, CIT2, PET18, HSP30, TAF2, FIG2, YDL241W, GYP7, NHP2, YDL124W, YET3, BDF2,
COX9, NPC2, MLG1, GCV1, PST2, CPP3, PST1, SED1, YDR102C, YDR133C, CCW22, YDR154C, TAF10, YDR222W, HTB1, HTA1, PMP3, ATP5, HXT7, ATP22, EMI1, PMP2, YEL014C, CHO1, EDC2,
KRE29, VTC1, SPI1, YER158C, CHD1, YFL051C, SWP82, AGX1, LPD1, HSP12, MSH4, EMP24, YGL188C, ERV14, STF2, UGA1, YGR045C, SPT4, YGR064W, YGR073C, SLX9, TPO2, YGR139W, GPC1, QCR9,
CRH1, YCH1, NAS6, RIE1, BGL2, STP2, YHI9, SLT2, MSC7, RTC3, YHR095W, CHS7, GND1, CRG1, OM45, QDR2, PRM5, XBP1, YKE4, VLD1, IRC24, HYR1, REE1, ELO1, QCR8,
FMP33, HSP150, FBP26, GEF1, CYC1, TMH11, IBA57, ACP1, PIR1, PIR3, YKL162C-A, KDX1, MRP8, CWP1, YET1, MSN4, ARC19, DID4, YKR041W, KTR2, PAM17, YLL054C, RIX7, LOT6, IRC25,
YLR030W, TRX1, OSW2, FYV7, CSF1, REX3, AHP1, CCW12, YPS1, ASP3-1, YLR156W, ASP3-2, ASP3-3, YLR159W, ASP3-4, YLR161W, NCW2, COQ9, YLR257W, YLR294C, ATP14, YLR297W, EXG1, YLR374C, STP3,
CCW14, PUN1, MSC1, NGL3, NAB6, TSL1, SMA2, YMR007W, PLB1, ARA2, AAC1, ARG7, YMR084W, YMR103C, YPK2, YMR122C, GAT2, ALD2, DFG5, GAD1, YMR294W-A, GSR1, YMR315W, DIA1, YMR316C-A,
THI12, BXI1, RIM21, GOR1, LAP3, PPN2, YNL208W, CHS1, TDA7, YGP1, IGO1, LEU4, TPM1, ARP5, YNL058C, YNL057W, POR1, YNL046W, YIP3, YNL043C, YNL033W, CRZ1, EFM6, YNL019C, CIT1,
MNT4, YNR066C, DSE4, IMA2, ARG1, DDR2, CMK2, YOL014W, IZH2, PEP12, TMC1, YOR062C, CYT1, PTP2, RCN2, RBL2, HRK1, TPO4, HEM4, RDL1, MCH5, SPS4, FAA1, ALD4, GDH1,
YOR385W, FDH1, ATP15, ATG41, RBD2, SSO1, GRE1, PGC1, OYE3, PET20, RLM1, YPL088W, YDC1, SUR1, OAZ1, HST2, CIP1, MRPS16, CIT3, MRX21, GLN1, PIN3, YPR195C, GDH3, FLC2,
YAL045C, GCV3, UIP3, KTD1, DFP2, HTA2, GPI18, RCR1, YBR032W, YRO2, BAP2, YBR071W, ECM8, PRY3, UBX6, YPL276W, FDH2

Microarray analysis - WT vs TF Deletion (indirect evidence; Reimand 2010, PMID 20385592). Strain BY4741; S288C; R1158. Condition: Standard YPD conditions Dataset ewxtracted from The Longhorn Array Database (LAD). Transcription factor gene deletion. Genes positively regulated (424):
YMC2, CKS1, RIB7, CNS1, GDT1, NTC20, MSI1, YBR197C, BEM1, KTR3, PCS60, YBR242W, RRT2, DUT1, TSC10, CTP1, PAU24, COS2, APA1, FUS1, YCR023C, RIM1, YIH1, SOL2, RDS1,
AAD3, DLD2, YDL129W, PCL2, MDH3, NAT1, BSC1, PUS9, GPM2, CDC7, DAS2, GIS1, ALT2, YDR112W, RUB1, CTH1, SND1, TCP1, ADK1, HEL2, CIA1, RNH202, PHM6, GIC2, MRP1,
ARO10, GUK1, MFA1, PAU10, PCM1, BUD16, TIR1, MXR1, TPA1, MET6, AST2, TMN3, YER138W-A, YER152C, YRF1-2, YFL068W, YFL067W, YFL066C, YFL064C, COS4, CAF16, STE2, BST1, SAD1, LSB3,
YFR056C, IRC7, COS12, ZRT1, FZF1, SUT1, YGL159W, CUE3, VPS73, LCL3, MPC1, YGL039W, OCH1, AGA2, ERG26, EFM5, YGR011W, MCY1, TIM21, SCM4, MUP1, ADE6, YGR079W, TPC1, YGR117C,
PPT1, ECL1, GTR2, ATF2, SER2, YGR210C, ZPR1, NOP19, YGR259C, TNA1, APL6, RNH70, PAU12, COS6, YRF1-3, YHL050C, YHL049C, COS8, ARN2, DFP4, MUP3, YHL017W, GPA1, YHR022C, THR1,
DAP2, PAN5, RRP4, ERG7, GEP4, YHR112C, YHR145C, DBP8, RIX1, RPN10, YHR214W, YHR214W-A, YHR217C, YHR218W, YHR219W, YIL177C, PAU14, YIL175W, YIL174W, POR2, HPM1, YIL086C, KTR7, YIL067C, YIL060W,
YIL059C, CBR1, BAR1, DOT5, CFD1, YIR043C, YIR044C, YJL225C, PAU1, NUC1, ACO2, LCB3, RPE1, PHS1, BNA1, KCH1, ILM1, NMD5, TTI2, HMS2, BAT2, HXT16, YKL223W, APE2, SRP102,
DBR1, PGM1, VPH2, KTI12, AAT1, HOT13, LHS1, PHD1, UTH1, SHB17, YKR045C, SIS2, TVP38, YLL066C, MMP1, COX19, RTT109, DNM1, MEU1, COX12, AFB1, YLR041W, NFG1, PER33, RFU1,
GAA1, KIN2, CFT2, YLR126C, APC2, DPH5, MDL1, ATG26, HRD3, CPR6, YLR217W, BNA5, YLR232W, GPN3, MAP1, RCK2, SEC22, YLR269C, MCM5, PUT7, YLR287C, EST2, DIC1, YLR349W, LUG1,
ILV5, VPS38, GRX8, CST9, VPS33, AFG2, SPP382, MAG2, TSR2, NGK1, SST2, PAU4, YLR462W, YLR463C, YLR464W, YRF1-4, YRF1-5, YML133C, COS3, GTR1, DUS1, DAK1, GAL80, USA1, YOX1,
UNG1, CVM2, PLB2, IMP2, KAR5, YMR099C, HFD1, FOL3, ASI1, ERG29, LDO45, LDO16, INP2, MME1, HOT1, HSC82, CLN1, ERG12, EFR3, SCJ1, ERG8, TRI1, FCP1, HSH155, ATM1,
YMR304C-A, SCW10, ELP6, FET4, YMR324C, YRF1-6, YNL338W, YNL337W, COS1, DDI2, SNO2, PUS4, MID1, RFC3, MET2, ORC5, FOL1, NAR1, DUG3, IPI3, PBR1, CUZ1, RPC31, ALF1, CYB5,
YNL109W, YNL108C, YAF9, YNL095C, RNH201, LAP2, BDP1, LRO1, SEC12, CPR8, ABZ1, AGA1, LYS9, HOL1, FRE4, PUL4, HXT17, AIF1, COS10, PAU6, AAD15, PAU20, FRE7, PPM2, ALR1,
YGK3, TRM13, TRM11, MCH4, MSN1, WSC3, WRS1, HMI1, RFC4, TRM10, MDM20, RIB2, GPM3, LAG2, TSR3, AUS1, EXO1, AKR2, HIR2, NRT1, RKI1, THI72, DSC3, WTM2, HES1,
OSW1, YOR296W, COT1, GNT1, PMT3, FRT1, YOR325W, MIP1, PYK2, TFB6, VTS1, ATF1, YRF1-7, KEL3, CIN2, IPL1, RKM1, ETL1, RSA1, PRM3, MIY2, RTT10, CUP9, SVS1, CDC60,
PPT2, GIP3, ODC1, TFB2, PEX25, FMP30, SEN54, GPI2, UBP16, ALD6, MRX11, YFS1, TRM44, PDH1, TIP41, TAH18, TFB4, YMC1, YPR059C, ARO7, YPR071W, CUR1, AIM2, YAR064W, YAR068W,
YBL113C, YBL112C, YBL111C, BNA4, FUI1, RFT1, FUS3, PFF1, YBR075W, YDR034C-C, YDR210W-A, YIL080W, LYS21, YOR343W-B, YOR343W-A, YBL101W-A, YCL020W, YFL002W-B, YGR161W-A, YGR161W-B, YLR410W-B, YAL069W, YIL082W, YLR434C
